MNXR161886: Phospholipid: diacylglycerol acyltransferase (16:0/20:5(5Z,8Z,11Z,14Z,17Z)/20:4(5Z,8Z,11Z,14Z))

Reaction: 1,2-Diacyl-sn-glycerol(16:0/20:5(5Z,8Z,11Z,14Z,17Z)) (MNXM1091517) + Phosphatidylcholine(16:1(9Z)/20:4(5Z,8Z,11Z,14Z)) (MNXM1093743) = 1-16:1(9Z)-2-lysophosphatidylcholine (MNXM1091650) + Triacylglycerol (16:0/20:5(5Z,8Z,11Z,14Z,17Z)/20:4(5Z,8Z,11Z,14Z)) (MNXM1094183)
Not balanced or not checked.
Compounds:
- 1,2-Diacyl-sn-glycerol(16:0/20:5(5Z,8Z,11Z,14Z,17Z)) (MNXM1091517; biggM:12dgr160205n3)
- Phosphatidylcholine(16:1(9Z)/20:4(5Z,8Z,11Z,14Z)) (MNXM1093743; biggM:pc1619Z204n6)
- 1-16:1(9Z)-2-lysophosphatidylcholine (MNXM1091650; biggM:1agpc161)
- Triacylglycerol (16:0/20:5(5Z,8Z,11Z,14Z,17Z)/20:4(5Z,8Z,11Z,14Z)) (MNXM1094183; biggM:tag160205n3204n6)

The same reaction in each source database:
- BiGG PLDAGAT_PALM_EPA_ARA_PC_3_c (Phospholipid: diacylglycerol acyltransferase (16:0/20:5(5Z,8Z,11Z,14Z,17Z)/20:4(5Z,8Z,11Z,14Z))): 1-16:1(9Z)-2-lysophosphatidylcholine + Triacylglycerol (16:0/20:5(5Z,8Z,11Z,14Z,17Z)/20:4(5Z,8Z,11Z,14Z)) = 1,2-Diacyl-sn-glycerol(16:0/20:5(5Z,8Z,11Z,14Z,17Z)) + Phosphatidylcholine(16:1(9Z)/20:4(5Z,8Z,11Z,14Z))
